One subsystem of iIS312_Amastigote, a genome-scale metabolic model of Trypanosoma cruzi Dm28c: 5 reactions and 6 genes.

1. Phosphomannomutase, EC 5.4.2.8
   D-Mannose 1-phosphate <-> D-Mannose 6-phosphate  (cytosol)
   Genes: TCDM_06540

2. Mannose-6-phosphate isomerase, EC 5.3.1.8
   D-Mannose 6-phosphate <-> D-Fructose 6-phosphate  (cytosol)
   Genes: TCDM_05062

3. 6 phosphofructo 2 kinase, EC 2.7.1.105
   ATP C10H12N5O13P3 + D-Fructose 6-phosphate -> ADP C10H12N5O10P2 + D Fructose 2 6 bisphosphate + H+  (cytosol)
   Genes: TCDM_00348 or TCDM_01740

4. Fructose 2 6 bisphosphate 2 phosphatase, EC 3.1.3.46
   D Fructose 2 6 bisphosphate + H2O -> D-Fructose 6-phosphate + Phosphate  (cytosol)
   Genes: TCDM_01231

5. Mannose-1-phosphate guanylyltransferase
   GTP + H+ + D-Mannose 1-phosphate -> GDP D mannose + Diphosphate  (cytosol)
   Genes: TCDM_10698

Subsystem: *Fructose and mannose metabolism